6-hydroxymelatonin
Mus musculus, Comparative Toxicogenomics Database, MeSH C012365

Interactions in context:
- Mefenamic Acid inhibits the reaction [SULT1A1 protein results in increased sulfation of 6-hydroxymelatonin] (PMID 11181495)
